MNXR132099: 2-phospho-L-lactate transferase

Reaction: 7,8-didemethyl-8-hydroxy-5-deazariboflavin + (2S)-Lactyl-2-diphospho-5'-adenosine = F420-0(2-) + AMP
Not balanced or not checked.
Compounds:
- 7,8-didemethyl-8-hydroxy-5-deazariboflavin (MNXM1364187; chebi:43034), C16H17N3O7, charge 0, SMILES O=C1N=C2C(=CC3=CC=C(O)C=C3N2C[C@H](O)[C@H](O)[C@H](O)CO)C(=O)N1
- (2S)-Lactyl-2-diphospho-5'-adenosine (MNXM165281; sabiorkM:28915)
- F420-0(2-) (MNXM1364202; chebi:59531), C19H20N3O12P, charge -2, SMILES C[C@H](OP(=O)([O-])OC[C@@H](O)[C@@H](O)[C@@H](O)CN1C2=CC(O)=CC=C2C=C2C(=O)NC(=O)N=C21)C(=O)[O-]
- AMP (MNXM728294; chebi:456215), C10H12N5O7P, charge -2, SMILES NC1=NC=NC2=C1N=CN2[C@@H]1O[C@H](COP(=O)([O-])[O-])[C@@H](O)[C@H]1O
EC numbers: 2.7.8.28 (2-phospho-L-lactate transferase)

The same reaction in each source database:
- SABIO-RK 13519: 7,8-Didemethyl-8-hydroxy-5-deazariboflavin + (2S)-Lactyl-2-diphospho-5'-adenosine = AMP + Coenzyme F420-0
